(2R)-CDP-glycerol(2-) (Homo sapiens): relations recorded in HumanCyc
Pathway Commons derived these pairs by rule from the database's reactions. Any PMIDs belong to those reactions, and may not test the pair.

(2R)-CDP-glycerol(2-) is used to produce cytidine 5'-monophosphate(2-); sn-glycerol 3-phosphate(2-).